Caption: BR inhibits ethylene synthesis by activating the transcription factors BZR1 and BES1 to repress the transcription of ACSs under low levels. While high levels of BR induce ethylene biosynthesis either through increasing the stability to ACSs or influencing auxin signaling regulated ethylene. At the same time, BR inhibits the synthesis of O2- via the peroxidase pathway, but not NADPH oxidase pathway, which serves to regulate the growth of the A. thaliana seedling root.
Paper: Brassinosteroids regulate root growth by controlling reactive oxygen species homeostasis and dual effect on ethylene synthesis in Arabidopsis. Bingsheng Lv, et al. PLoS Genet. 2018 Jan;14(1):e1007144. PMC5783399, F10
Pathway figure: Brassinosteroids regulate root growth by controlling reactive oxygen species homeostasis and dual effect on ethylene synthesis in Arabidopsis
